Curated lipid reactions of one Homo sapiens enzyme (SwissLipids):

1. a 1-O-hexadecyl-2-acyl-sn-glycero-3-phosphoethanolamine + AH2 + O2 => A + a 1-O-(1Z-hexadecenyl)-2-acyl-sn-glycero-3-phosphoethanolamine + 2 H2O (RHEA:61961)
2. a 1-O-octadecyl-2-acyl-sn-glycero-3-phosphoethanolamine + AH2 + O2 => A + a 1-O-(1Z-octadecenyl)-2-acyl-sn-glycero-3-phosphoethanolamine + 2 H2O (RHEA:61965)
3. a 1-O-(9Z-octadecenyl)-2-acyl-sn-glycero-3-phosphoethanolamine + AH2 + O2 => A + a 1-O-(1Z,9Z-octadecadienyl)-2-acyl-sn-glycero-3-phosphoethanolamine + 2 H2O (RHEA:61969)

This is TMEM189 (Plasmanylethanolamine desaturase 1, A5PLL7), Homo sapiens.